SNX complex (SNX1a, SNX2, SNX4, LEPR)

Organism: Homo sapiens

Subunits
Leptin receptor (LEPR, UniProt P48357). Receptor for obesity factor (leptin). On ligand binding, mediates signaling through JAK2/STAT3. Involved in the regulation of fat metabolism and, in a hematopoietic pathway, required for normal lymphopoiesis. May play a role in reproduction. Can also mediate the ERK/FOS signaling pathway (By similarity).
Sorting nexin-1 (SNX1, UniProt Q13596). Involved in several stages of intracellular trafficking. Interacts with membranes containing phosphatidylinositol 3-phosphate (PtdIns(3P)) or phosphatidylinositol 3,5-bisphosphate (PtdIns(3,5)P2) (PubMed:12198132). Acts in part as component of the retromer membrane-deforming SNX-BAR subcomplex. The SNX-BAR retromer mediates retrograde transport of cargo proteins from endosomes to the trans-Golgi network (TGN) and is involved in endosome-to-plasma membrane transport for cargo protein recycling. The SNX-BAR subcomplex functions to deform the donor membrane into a tubular profile called endosome-to-TGN transport carrier (ETC) (Probable). Can sense membrane curvature and has in vitro vesicle-to-membrane remodeling activity (PubMed:19816406, PubMed:23085988). Involved in retrograde endosome-to-TGN transport of lysosomal enzyme receptors (IGF2R, M6PR and SORT1) and Shiginella dysenteria toxin stxB. Plays a role in targeting ligand-activated EGFR to the lysosomes for degradation after endocytosis from the cell surface and release from the Golgi (PubMed:12198132, PubMed:15498486, PubMed:17550970, PubMed:17101778, PubMed:18088323, PubMed:21040701). Involvement in retromer-independent endocytic trafficking of P2RY1 and lysosomal degradation of protease-activated receptor-1/F2R (PubMed:16407403, PubMed:20070609). Promotes KALRN- and RHOG-dependent but retromer-independent membrane remodeling such as lamellipodium formation; the function is dependent on GEF activity of KALRN (PubMed:20604901). Required for endocytosis of DRD5 upon agonist stimulation but not for basal receptor trafficking (PubMed:23152498).
Sorting nexin-2 (SNX2, UniProt O60749). Involved in several stages of intracellular trafficking. Interacts with membranes containing phosphatidylinositol 3-phosphate (PtdIns(3P)) or phosphatidylinositol 3,5-bisphosphate (PtdIns(3,5)P2) (PubMed:16179610). Acts in part as component of the retromer membrane-deforming SNX-BAR subcomplex (PubMed:17101778). The SNX-BAR retromer mediates retrograde transport of cargo proteins from endosomes to the trans-Golgi network (TGN) and is involved in endosome-to-plasma membrane transport for cargo protein recycling. The SNX-BAR subcomplex functions to deform the donor membrane into a tubular profile called endosome-to-TGN transport carrier (ETC) (Probable). Can sense membrane curvature and has in vitro vesicle-to-membrane remodeling activity (PubMed:23085988). Required for retrograde endosome-to-TGN transport of TGN38 (PubMed:20138391). Promotes KALRN- and RHOG-dependent but retromer-independent membrane remodeling such as lamellipodium formation; the function is dependent on GEF activity of KALRN (PubMed:20604901).
Sorting nexin-4 (SNX4, UniProt O95219). May be involved in several stages of intracellular trafficking. Plays a role in recycling endocytosed transferrin receptor and prevent its degradation.